MNXR148947: trans dodec-2-enoyl-[acyl-carrier protein] reductase

Reaction: H(+) + O-(S-2E-dodecenoylpantetheine-4'-phosphoryl)-L-serine residue + NADPH = NADP(+) + dodecanoyl-pantetheine-4-phosphoryl-serine residue
Mass and charge balanced.
Compounds:
- H(+) (MNXM1; mnx:PROTON), H, charge 1, SMILES [H+]
- O-(S-2E-dodecenoylpantetheine-4'-phosphoryl)-L-serine residue (MNXM728709; chebi:78472), C26H45N3O9PS*2, charge -1, SMILES [*]N[C@@H](COP(=O)([O-])OCC(C)(C)[C@@H](O)C(=O)NCCC(=O)NCCSC(=O)/C=C/CCCCCCCCC)C([*])=O
- NADPH (MNXM738702; chebi:57783), C21H26N7O17P3, charge -4, SMILES NC(=O)C1=CN([C@@H]2O[C@H](COP(=O)([O-])OP(=O)([O-])OC[C@H]3O[C@@H](N4C=NC5=C4N=CN=C5N)[C@H](OP(=O)([O-])[O-])[C@@H]3O)[C@@H](O)[C@H]2O)C=CC1
- NADP(+) (MNXM5; chebi:58349), C21H25N7O17P3, charge -3, SMILES NC(=O)C1=CC=C[N+]([C@@H]2O[C@H](COP(=O)([O-])OP(=O)([O-])OC[C@H]3O[C@@H](N4C=NC5=C4N=CN=C5N)[C@H](OP(=O)([O-])[O-])[C@@H]3O)[C@@H](O)[C@H]2O)=C1
- dodecanoyl-pantetheine-4-phosphoryl-serine residue (MNXM726233; chebi:65264), C26H47N3O9PS*2, charge -1, SMILES [*]N[C@@H](COP(=O)([O-])OCC(C)(C)[C@@H](O)C(=O)NCCC(=O)NCCSC(=O)CCCCCCCCCCC)C([*])=O
EC numbers: 1.3.1.10 (enoyl-[acyl-carrier-protein] reductase (NADPH, Si-specific)); 1.3.1.104 (enoyl-[acyl-carrier-protein] reductase); 1.3.1.39 (enoyl-[acyl-carrier-protein] reductase (NADPH, Re-specific)); 2.3.1.85 (fatty-acid synthase system); 2.3.1.86 (fatty-acyl-CoA synthase system)

The same reaction in each source database:
- MetaCyc RXN-9534 (trans dodec-2-enoyl-[acyl-carrier protein] reductase): a dodecanoyl-[acp] + NADP+ <= a (2E)-dodec-2-enoyl-[acp] + NADPH + H+
- MetaCyc RXN66-633: a dodecanoyl-[acp domain within a fatty acid synthase] + NADP+ <= a (2E)-dodec-2-enoyl-[acp domain within a fatty acid synthase] + NADPH + H+
